Type: synthetic organic

Targets:
Fatty acid amide hydrolase [FAAH] (inhibitor, inhibition; pIC50 7.0; human)
monoacylglycerol lipase [MGLL] (inhibitor, inhibition; pIC50 6.0-7.0; human)

Ligand: irafamdastat